Benzenediol (cpd01232) in ModelSEED biochemistry

formula C6H6O2, charge 0, mass 110.0

BiGG catechol

Consumed in:
- O2 + 4 H+ + 4 Benzenediol <=> 2 H2O + 4 Quinol (rxn00059, EC 1.10.3.2)
- O2 + 4 Benzenediol <=> 2 H2O + 4 Semidione (rxn14241, EC 1.10.3.2)